CD2
Class: protein
Family: CD molecules
Genes: human CD2; mouse Cd2; rat Cd2

Ligands:
- Approved drug: alefacept (fusion protein, inhibition, selective; human; PMID 12089534, 11970990)